N(7)-methylguanine-tRNA biosynthesis in Burkholderia cenocepacia (strain HI2424)

Class: tRNA modification

Member: tRNA (guanine-N(7)-)-methyltransferase, gene trmB (Bcen2424_0918), UniProt A0K594, EC 2.1.1.33
  guanosine(46) in tRNA + S-adenosyl-L-methionine = N(7)-methylguanosine(46) in tRNA + S-adenosyl-L-homocysteine [RHEA:42708]
  Evidence for the pathway: by sequence model
